Reaction catalysed:
- 2-methylbutan-2-ol + NADPH + O2 + H(+) = 3-hydroxy-3-methylbut-1-ene + NADP(+) + 2 H2O
Rhea reactions: 2-methylbutan-2-ol + NADPH + O2 + H(+) = 3-hydroxy-3-methylbut-1-ene + NADP(+) + 2 H2O (RHEA:50368)
Cofactors recorded on its proteins: [2Fe-2S] cluster (1)

Swiss-Prot proteins (1 in 1 organisms):
- Aquincola tertiaricarbonis: mdpJ (G8FRC5)

This is EC 1.14.19.48, tert-amyl alcohol desaturase.
Class: Oxidoreductases (EC 1.-.-.-) > Acting on paired donors, with incorporation or reduction of molecular oxygen. The oxygen incorporated need not be derived from O2 (EC 1.14.-.-) > With oxidation of a pair of donors resulting in the reduction of molecular oxygen to two molecules of water (EC 1.14.19.-)
Comments:
- The enzyme, characterized from the bacterium Aquincola tertiaricarbonis can also act, with lower efficiency, on 2-butanol, converting it to but-1-en-3-ol.
- Depending on the substrate, the enzyme also catalyzes EC 1.14.13.229.
